Scheme of the flavonoid biosynthetic pathway
Phenolic Composition, Mineral Content, and Beneficial Bioactivities of Leaf Extracts from Black Currant (Ribes nigrum L.), Raspberry (Rubus idaeus), and Aronia (Aronia melanocarpa). Monika Staszowska-Karkut, et al. Nutrients. 2020 Feb;12(2):463. PMC7071145, Figure 1

Scheme of the flavonoid biosynthetic pathway [].
